D-threonate degradation

Organisms with evidence: Salmonella enterica subsp. enterica serovar Typhimurium str. LT2, Haemophilus influenzae Rd KW20
Source: MetaCyc
The source copy stores no step order; order and directions below are inferred from shared metabolites.

Reaction steps:
1. ATP + D-threonate => ADP + 4-phospho-D-threonate + H+ (EC 2.7.1.219; RXN-18596)
   enzyme: D-threonate 4-kinase [Salmonella enterica], encoded by dtnK (STM0162)
2. 4-phospho-D-threonate + NAD+ => 3-dehydro-4-phospho-L-erythronate + NADH + H+ (RXN-18599)
   enzyme: 4-phospho-D-tetronate 3-dehydrogenase [Salmonella enterica], encoded by pdxA2 (STM0163)
3. 3-dehydro-4-phospho-L-erythronate + H+ => glycerone phosphate + CO2 (EC 4.1.1.104; RXN-18588)
   enzyme: 3-dehydro-4-phospho-D-threonate decarboxylase [Haemophilus influenzae], encoded by otnC (HI_1012)

Genes (3): dtnK, pdxA2, otnC

Identifier: PWY-7871
Pathway class: Carboxylic Acid Degradation
Expected taxonomic range: Bacteria
